iJN746: Ribose Metabolism
Organism: Pseudomonas putida KT2440
4 reactions and 3 genes.

reaction | equation | compartment | EC | gene rule | PMID
PPM: Phosphopentomutase | Alpha-D-Ribose 1-phosphate <=> Alpha-D-Ribose 5-phosphate | cytosol | 5.4.2.7, 5.4.2.2 | xanA | -
PRPPS: Phosphoribosylpyrophosphate synthetase | ATP + Alpha-D-Ribose 5-phosphate <=> AMP + H+ + 5-Phospho-alpha-D-ribose 1-diphosphate | cytosol | 2.7.6.1 | prsA | -
R1PK: Ribose 1-phosphokinase | ATP + Alpha-D-Ribose 1-phosphate => ADP + H+ + D-Ribose 1,5-bisphosphate | cytosol | - | - | -
R15BPK: Ribose-1,5-bisphosphokinase | ATP + D-Ribose 1,5-bisphosphate => ADP + 5-Phospho-alpha-D-ribose 1-diphosphate | cytosol | 2.7.4.23 | gmk-1 | -

Genes: prsA, xanA, gmk-1